Aspartate semialdehyde dehydrogenase (At1g14810, UniProt Q8VYI4)

Organism: Arabidopsis thaliana

Reactions catalysed:
L-Aspartyl-4-phosphate + NADPH + Hydrogen Ion => Phosphate + NADP + L-Aspartate-semialdehyde